Amino sugar and nucleotide sugar metabolism in Crypthecodinium cohnii
Subsystem of Berzins2022 - Crypthecodinium cohnii medium scale model (BioModels MODEL2112300001), a genome-scale metabolic model of Crypthecodinium cohnii. It holds 2 reactions.

reaction | equation | compartment | EC | gene rule | PMID
UDPglucose--hexose-1-phosphate uridylyltransferase | UDP-glucose + alpha-D-Galactose 1-phosphate <=> UDP-alpha-D-galactose + D-Glucose 1-phosphate | cytoplasm | 2.7.7.12 | - | -
NADH:ferricytochrome-b5 oxidoreductase[m] | NADH + 2 Ferricytochrome b5 => NAD+ + H+ + 2 Ferrocytochrome b5 | cytoplasm | 1.6.2.2 | - | -